L-valine biosynthesis in Chlorobium phaeobacteroides (strain BS1)

Class: Amino-acid biosynthesis

Sub-pathway: L-valine from pyruvate
Step 2 of 4: Ketol-acid reductoisomerase (NADP(+)), gene ilvC (Cphamn1_1719), UniProt B3EKV1, EC 1.1.1.86
  (2R)-2,3-dihydroxy-3-methylbutanoate + NADP(+) = (2S)-2-acetolactate + NADPH + H(+) [RHEA:22068]
  (2R,3R)-2,3-dihydroxy-3-methylpentanoate + NADP(+) = (S)-2-ethyl-2-hydroxy-3-oxobutanoate + NADPH + H(+) [RHEA:13493]
  Cofactors: Mg(2+)
  Function: Involved in the biosynthesis of branched-chain amino acids (BCAA). Catalyzes an alkyl-migration followed by a ketol-acid reduction of (S)-2-acetolactate (S2AL) to yield (R)-2,3-dihydroxy-isovalerate. In the isomerase reaction, S2AL is rearranged via a Mg-dependent methyl migration to produce 3-hydroxy-3-methyl-2-ketobutyrate (HMKB). In the reductase reaction, this 2-ketoacid undergoes a metal-dependent reduction by NADPH to yield (R)-2,3-dihydroxy-isovalerate.
  Evidence for the pathway: by sequence model
